POU5F1 (Homo sapiens): relations recorded in PhosphoSitePlus

POU5F1 has its phosphorylation controlled by CDK7 [PMID 21296877, 31306665]; MAPK1 [PMID 21983960, 22474382, 23024368, 32409685, 33565603]; MAPK3 [PMID 22474382, 23024368, 32409685, 33565603]; MAPKAPK2 [PMID 22474382, 23024368, 32409685, 33565603]; PIM1 [PMID 21983960, 22474382]; PRKACA [PMID 21983960, 22474382]; PRKDC [PMID 22474382, 23024368, 32409685, 33565603].